Beta-dystroglycan-caveolin-3 complex

Organism: Homo sapiens

Subunits
Caveolin-3 (CAV3, UniProt P56539). May act as a scaffolding protein within caveolar membranes. Interacts directly with G-protein alpha subunits and can functionally regulate their activity. May also regulate voltage-gated potassium channels. Plays a role in the sarcolemma repair mechanism of both skeletal muscle and cardiomyocytes that permits rapid resealing of membranes disrupted by mechanical stress.
Dystroglycan (DAG1, UniProt Q14118). The dystroglycan complex is involved in a number of processes including laminin and basement membrane assembly, sarcolemmal stability, cell survival, peripheral nerve myelination, nodal structure, cell migration, and epithelial polarization.